FMN biosynthesis in Aspergillus clavatus (strain ATCC 1007 / CBS 513.65 / DSM 816 / NCTC 3887 / NRRL 1 / QM 1276 / 107)

Class: Cofactor biosynthesis

Sub-pathway: FMN from riboflavin (ATP route)
Step 1 of 1: Riboflavin kinase, gene fmn1, UniProt A1C603, EC 2.7.1.26
  riboflavin + ATP = FMN + ADP + H(+) [RHEA:14357]
  Cofactors: Zn(2+), Mg(2+)
